H syndrome
KEGG disease H00815
Also called: Hyperpigmentation, cutaneous, with hypertrichosis, hepatosplenomegaly, heart anomalies, hearing loss, and hypogonadism
Category: Congenital malformation

The H syndrome is an autosomal-recessive condition characterized by the association of cutaneous hyperpigmentation, hypertrichosis, hepatosplenomegaly, heart anomalies, sensorineural hearing loss, hypogonadism, short stature, and hyperglycemia. Anomalies such as hallux valgus and fixed flexion contractures of the toe and finger joints are additional clinical findings.

[Genes]
SLC29A3 (solute carrier family 29 member 3)

[Classification]
Human diseases in ICD-11 classification > 20 Developmental anomalies > Multiple developmental anomalies or syndromes > LD27  Syndromes with skin or mucosal anomalies as a major feature

[Cross-references]
ICD-11: LD27.Y
MeSH: C538322
OMIM: 602782

[References]
Molho-Pessach V et al. The H syndrome: a genodermatosis characterized by indurated, hyperpigmented, and hypertrichotic skin with systemic manifestations. J Am Acad Dermatol 59:79-85 (2008) doi:10.1016/j.jaad.2008.03.021
Molho-Pessach V et al. The H syndrome is caused by mutations in the nucleoside transporter hENT3. Am J Hum Genet 83:529-34 (2008) doi:10.1016/j.ajhg.2008.09.013
Priya TP et al. H syndrome: novel and recurrent mutations in SLC29A3. Br J Dermatol 162:1132-4 (2010) doi:10.1111/j.1365-2133.2010.09653.x
